translation initiation factor eIF-2B subunit delta
KEGG ortholog K03680
Symbol: EIF2B4

[Pathways]
- Integrated stress response (ISR) signaling pathway (map04156)
- Herpes simplex virus 1 infection (map05168)

[Diseases]
- Leukoencephalopathy with vanishing white matter (H00869)

[Functional classification]
- KEGG Orthology (KO) > Brite Hierarchies > Protein families: genetic information processing > Translation factors
- Translation factors > Eukaryotic type > Initiation factors > eIF-2B

[Genes in model organisms]
- Homo sapiens (human): EIF2B4
- Mus musculus (house mouse): Eif2b4
- Drosophila melanogaster (fruit fly): eIF2Bdelta
- Caenorhabditis elegans (nematode): eif-2Bdelta
- Saccharomyces cerevisiae (budding yeast): GCD2
- Arabidopsis thaliana (thale cress): AT1G48970, AT2G44070, AT5G38640
- Rattus norvegicus (rat): Eif2b4
- Danio rerio (zebrafish): eif2b4
- Schizosaccharomyces pombe (fission yeast): tif224
- Oryza sativa japonica (Japanese rice): 4333565, 4352805

[Cross-references]
- COG: COG1184
- GO: 0003743

[References]
- Pavitt GD et al. eIF2 independently binds two distinct eIF2B subcomplexes that catalyze and regulate guanine-nucleotide exchange. Genes Dev 12:514-26 (1998) PMID:9472020
- Henderson RA et al. The delta-subunit of murine guanine nucleotide exchange factor eIF-2B. Characterization of cDNAs predicts isoforms differing at the amino-terminal end. J Biol Chem 269:30517-23 (1994) PMID:7982969
